# TUBA4A mutation
KEGG variant 7277v1, Homo sapiens
Type: Loss of function
Gene: TUBA4A  tubulin alpha-4A chain isoform 1

[Variations]
- mutations; OmimVar: 191110

[Networks]
- Amyotrophic lateral sclerosis (nt06464)
- Pathways of neurodegeneration (nt06466)
- Regulation of kinetochore-microtubule interactions (nt06515)
- Cytoskeleton in neurons (nt06541)

[Diseases]
- Amyotrophic lateral sclerosis (ALS) (H00058)

[References]
- Smith BN et al. Exome-wide rare variant analysis identifies TUBA4A mutations associated with familial ALS. Neuron 84:324-31 (2014) doi:10.1016/j.neuron.2014.09.027
